Transcription factor: KLF7 (KLF transcription factor 7)
Species: Homo sapiens
Database: TRRUST v2
Content: regulatory links found by sentence-based text mining and checked by hand

Targets, direction not stated (1):
- SLC13A4 (solute carrier family 13 member 4): PMID 23485456
